Curated chemical-gene interactions, Comparative Toxicogenomics Database
Organism: Gallus gallus

Effects on cell and tissue processes:
- [Thiram affects amino acid metabolic process] which results in decreased abundance of the compound, in Heart (PMID 36288636)

Compound: Asparagine (MeSH D001216)
